UMP biosynthesis via de novo pathway in Pseudomonas putida (Arthrobacter siderocapsulatus)

Class: Pyrimidine metabolism

Sub-pathway: (S)-dihydroorotate from bicarbonate
Step 2 of 3: Aspartate carbamoyltransferase catalytic subunit, gene pyrB, UniProt Q59711, EC 2.1.3.2
  carbamoyl phosphate + L-aspartate = N-carbamoyl-L-aspartate + phosphate + H(+) [RHEA:20013]
  Function: Catalyzes the condensation of carbamoyl phosphate and aspartate to form carbamoyl aspartate and inorganic phosphate, the committed step in the de novo pyrimidine nucleotide biosynthesis pathway.
  Evidence for the pathway: by sequence model
